Possible Homo sapiens genes, matched automatically to the figure's text: HIF1A, LDHA, ATF4, NAMPT, IDH2, SIRT3

Caption: Proteasome inhibitors and metabolic pathways. Enhancement of glucose and glutamine metabolism is a hallmark of cancer cells, including multiple myeloma (MM). Targeting deranged cellular metabolism at various levels enhances the cytotoxicity of proteasome inhibitors in MM. Inhibition of the glucose transporter GLUT1 (STF-31) or the non-pharmacological inhibition of HIF1α and LDHA enzymes result in synergistic cell death with proteasome inhibitors (PI). The tricarboxylic acid (TCA) cycle enzyme IDH2 is synthetic lethal to PI through NAMPT/SIRT3/IDH2 pathway (AGI-6780, FK866). Degradation of glutamine can be targeted with Asparaginase (ASNase) or Glutaminase inhibitor (CB-832), affecting glutamate-dependent metabolites of TCA cycle. The cellular energy sensor AMPK is synthetically lethal to PI. OXPHOS inhibition by the mitochondrial protease ClpP (ONC201) leads to cellular stress and upregulation of transcriptional factor ATF4.
Paper: The Landscape of Signaling Pathways and Proteasome Inhibitors Combinations in Multiple Myeloma. Tina Paradzik, et al. Cancers (Basel). 2021 Mar;13(6):1235. PMC8000754, F4
Pathway figure: Proteasome inhibitors and metabolic pathways
